Regulated entity: ZNF503
Type: protein
Organism: Homo sapiens
Identifier: Q96F45
Protein name: Zinc finger protein 503

Curated causal relations that act on it:
TLE5 (TLE family member 5) down-regulates the activity of ZNF503 by binding.
  Evidence (PMID 19056829; Chlorocebus aethiops): these results show that Grg5 can specifically interact with the C-terminus of Nolz1. these data suggest that Nolz1 functions as a repressor molecule, and that Grg5 interactions with Nolz1 serve to modulate Nolz1 repressor function. Mechanistically, Grg5 is known to modulate Grg co-repressor activity, raising the possibility that classical Grg proteins mediate Nolz1-dependent transcriptional repression. GalNolz1ΔC22 showed increased repressor activity compared with GalNolz1, consistent with the ability of Grg5 to modulate Nolz1 repressor function.